IL22RA2 (interleukin 22 receptor, alpha 2)
Signalling relations curated in SPIKE. Organism: Homo sapiens.

- Member of: Cytokine receptors (family)
- Interacts with: IL22 [PMID 19285080]